Organism: Mycobacterium sp. (strain MCS)

Sub-pathway: L-seryl-tRNA(Sec) from L-serine and tRNA(Sec)
Step 1 of 1: Serine--tRNA ligase, gene serS (Mmcs_5029), UniProt Q1B1V1, EC 6.1.1.11
  tRNA(Ser) + L-serine + ATP = L-seryl-tRNA(Ser) + AMP + diphosphate + H(+) [RHEA:12292]
  tRNA(Sec) + L-serine + ATP = L-seryl-tRNA(Sec) + AMP + diphosphate + H(+) [RHEA:42580]
  Location: Cytoplasm
  Function: Catalyzes the attachment of serine to tRNA(Ser). Is also able to aminoacylate tRNA(Sec) with serine, to form the misacylated tRNA L-seryl-tRNA(Sec), which will be further converted into selenocysteinyl-tRNA(Sec).
  Evidence for the pathway: by sequence model

Pathway: selenocysteinyl-tRNA(Sec) biosynthesis (aminoacyl-trna biosynthesis) in Mycobacterium sp. (strain MCS).
